A biochemical reaction

Equation
Cyclo(L-tyrosyl-L-tyrosyl) + 2 Reduced ferredoxin + 2 H+ + Oxygen <=> Mycocyclosin + 2 Oxidized ferredoxin + 2 H2O

Compounds
  H2O (C00001, H2O)
  Oxygen (C00007, O2)
  H+ (C00080, H)
  Reduced ferredoxin (C00138)
  Oxidized ferredoxin (C00139)
  Cyclo(L-tyrosyl-L-tyrosyl) (C20516, C18H18N2O4)
  Mycocyclosin (C20517, C18H16N2O4)

Substrate-product pairs
  Cyclo(L-tyrosyl-L-tyrosyl) / Mycocyclosin (RC03125)

The reaction described above: cyclo(L-tyrosyl-L-tyrosyl),reduced ferredoxin:oxygen oxidoreductase (diarylbridge-forming)
KEGG reaction R10323

Enzymes
  1.14.21.10 Transferred to (EC 1.14.19.70)
  Transferred to 1.14.19.70 (EC 1.14.21.9)

Cross-references
  RHEA: 35550
